A biochemical reaction

Equation:
Phenol + ATP + H2O <=> Phenolic phosphate + AMP + Orthophosphate

Compounds:
- H2O (C00001, H2O)
- ATP (C00002, C10H16N5O13P3)
- Orthophosphate (C00009, H3PO4)
- AMP (C00020, C10H14N5O7P)
- Phenol (C00146, C6H6O)
- Phenolic phosphate (C02734, C6H7O4P)

Substrate-product pairs:
- ATP / AMP (RC00002)
- Phenol / Phenolic phosphate (RC00151)

Pathways:
- Aminobenzoate degradation (map00627)
- Microbial metabolism in diverse environments (map01120)

This reaction is ATP:phenol phosphotransferase (AMP-forming).
KEGG reaction R05625

Enzymes:
- phenol phosphorylase (EC 2.7.1.238)
- (EC 2.7.9.-)

Orthologs:
- phenol phosphorylase subunit alpha (ppsA, K25936)
- phenol phosphorylase subunit beta (ppsB, K25937)
- phenol phosphorylase subunit delta gamma (ppsC, K25938)

Comment:
- multi-step reaction
- forming protein phosphohistidine intermediate

References:
- Ding B et al. Anaerobic metabolism of catechol by the denitrifying bacterium Thauera aromatica--a result of promiscuous enzymes and regulators? J Bacteriol 190:1620-30 (2008) PMID:18156265
- Narmandakh A et al. Phosphorylation of phenol by phenylphosphate synthase: role of histidine phosphate in catalysis. J Bacteriol 188:7815-22 (2006) PMID:16980461
